# DNAH12
Organism: Homo sapiens
Identifier: Q6ZR08
Protein name: Dynein axonemal heavy chain 12

Regulation collected from pathway and interaction resources:
E2F4 (Transcription factor E2F4) regulates transcription of DNAH12 [HTRIdb; PMID 17531812]

Intercellular roles and location: intracellular, transmembrane